# Parva (parvin, alpha)

Organism: Rattus norvegicus
Source: PhosphoSitePlus regulatory sites

Modified sites with a known effect (1):
- S8 phosphorylation: MATSPQKsPSVPKSP | function: intracellular localization | note: cell morphology changes-found near nucleus dependent on decidualisation | PMID 30515554

Protein type: Adaptor/scaffold; Motility/polarity/chemotaxis
UniProt: Q9HB97
